Organism: Cupriavidus necator (strain ATCC 17699 / DSM 428 / KCTC 22496 / NCIMB 10442 / H16 / Stanier 337) (Ralstonia eutropha)

Sub-pathway: pyridoxal 5'-phosphate from pyridoxamine 5'-phosphate
Step 1 of 1: Pyridoxine/pyridoxamine 5'-phosphate oxidase, gene pdxH (H16_A2802), UniProt Q0K7Z0, EC 1.4.3.5
  pyridoxamine 5'-phosphate + O2 + H2O = pyridoxal 5'-phosphate + H2O2 + NH4(+) [RHEA:15817]
  pyridoxine 5'-phosphate + O2 = pyridoxal 5'-phosphate + H2O2 [RHEA:15149]
  Cofactors: FMN
  Evidence for the pathway: by sequence model

Sub-pathway: pyridoxal 5'-phosphate from pyridoxine 5'-phosphate
Step 1 of 1: Pyridoxine/pyridoxamine 5'-phosphate oxidase, gene pdxH (H16_A2802), UniProt Q0K7Z0, EC 1.4.3.5
  pyridoxamine 5'-phosphate + O2 + H2O = pyridoxal 5'-phosphate + H2O2 + NH4(+) [RHEA:15817]
  pyridoxine 5'-phosphate + O2 = pyridoxal 5'-phosphate + H2O2 [RHEA:15149]
  Cofactors: FMN
  Function: Catalyzes the oxidation of either pyridoxine 5'-phosphate (PNP) or pyridoxamine 5'-phosphate (PMP) into pyridoxal 5'-phosphate (PLP).
  Evidence for the pathway: by sequence model

Pathway: pyridoxal 5'-phosphate salvage (cofactor metabolism) in Cupriavidus necator (strain ATCC 17699 / DSM 428 / KCTC 22496 / NCIMB 10442 / H16 / Stanier 337) (Ralstonia eutropha).
